Organism: Escherichia coli K-12
Assembly: Heterotrimer

Components:
- yefM (Antitoxin YefM, UniProt P69346), 2 copies
- yoeB (Toxin YoeB, UniProt P69348), 1 copy

PDB structures: 2a6q
Evidence: physical interaction evidence used in manual assertion (ECO:0000353); intact:EBI-9194507
References: PMID 16109374, PMID 24561554

Complex: YoeB-YefM toxin-antitoxin complex
Complex Portal accession: CPX-1087
Also called: YoeB-YefM TA complex; YoeB-YefM toxin/antitoxin complex

Type II toxin-antitoxin (TA) system formed by the toxin (yoeB), and the antitoxin (yefM). TA systems act as effectors of dormancy and persistence, with the toxin causing growth arrest by interfering with a vital cellular process, such as transcription, translation or DNA replication, and the cognate antitoxin neutralizing the toxin activity during normal growth conditions. yoeB has translation-dependent mRNA degradation activity and preferentially cleaves at 3-prime ends of purine-rich ribonucleotides. Under conditions of stress the antitoxins are selectively degraded by cellular proteases such as Lon (P0A9M0) and ClpXP (CPX-3176), leaving the toxins to exert their effectsl which result in growth arrest and cell dormancy. Both the antitoxin and, in most cases, the TA complex bind the TA promoter to repress transcription, with TA complexes repressing transcription more efficiently than the antitoxins alone by increasing the co-operativity of antitoxin binding to operators.

Properties: MW ~30 kDa. Elongated shape with dimensions ~60 x 35 x 35 A. Solvent accessible buried surface area: 3300 A^2. May also form as YoeB(2):YefM(1) conformation.

Gene Ontology: regulation of transcription, DNA-templated (GO:0006355); regulation of growth (GO:0040008); toxin-antitoxin complex (GO:0110001); sequence-specific DNA binding (GO:0043565)